MNXR202866: reaction in the MetaNetX namespace

Reaction: P(1),P(4)-bis(5'-adenosyl) tetraphosphate + L-lysine = L-lysyl-5'-AMP + ATP
Mass and charge balanced.

The same reaction in each source database:
- Rhea 78623: L-lysyl-5'-AMP + ATP = P(1),P(4)-bis(5'-adenosyl) tetraphosphate + L-lysine
